A pathway in Mus musculus.

How the pathway is wired (the order is not curated; it follows the arrows of the diagram):
1. (Traf1, Map3k14) leads to P (Chuk)
2. P (Chuk) leads to P (Rela, Nfkb2)
3. P (Rela, Nfkb2) leads to (Nfkb2, Rela)
4. (Nfkb2, Rela) leads to (Rela, Nfkb1)
5. (Rela, Nfkb1) leads to Tnf:IL8:Ifnb1:Ccl5:Ccl20 complex
6. SFC complex leads to U; U; S36-P; S32-P; U (I-Kappa-B:Nfkb1:Rela complex)
7. U; U; S36-P; S32-P; U (I-Kappa-B:Nfkb1:Rela complex) leads to degradation
8. (Tradd, Irak1) -- P; P (Map3k3:Traf6:2xMap3k7 complex)
9. P; P (Map3k3:Traf6:2xMap3k7 complex) leads to P (Ikbkb:Chuk:Ikbkg:Hsp90aa1 complex)
10. P; P (Map3k3:Traf6:2xMap3k7 complex) leads to Mapk8 [nucleus]
11. P; P (Map3k3:Traf6:2xMap3k7 complex) leads to Mapk1 [nucleus]
12. P (Ikbkb:Chuk:Ikbkg:Hsp90aa1 complex) leads to S32-P; S36-P (Nfkb1:Rela:I-Kappa-B complex)
13. S32-P; S36-P (Nfkb1:Rela:I-Kappa-B complex) leads to U; U; S36-P; S32-P; U (I-Kappa-B:Nfkb1:Rela complex)
14. S32-P; S36-P (Nfkb1:Rela:I-Kappa-B complex) leads to (Rela, Nfkb1)
15. (Rela, Nfkb1) leads to (Rela, Nfkb1)
16. Mapk8 [nucleus] leads to (Rela, Nfkb1)

Members (21): Map3k3, Nfkb2, Mapk8, Tnf, Rela, Pdlim7, Tradd, Ifnb1, Ikbkb, Traf6, Chuk, Map3k7, Nfkb1, Irak1, Traf1, Ccl5, Map3k14, Ikbkg, Ccl20, Mapk1, Hsp90aa1

Pathway name: EBV LMP1 signaling
Mus musculus pathway, WikiPathways WP1243
This pathway was inferred from Homo sapiens pathway WP262(r29609)] with a 88% conversion rate.
Classified as: Epstein-Barr virus infection pathway

Latent membrane protein 1 (LMP1) of the Ebstein-Barr Virus (EBV) elicits its oncogenic effects through the activation of several downstream pathways such as Pi3K/akt, IRF4, and NFkB pathways.

Diagram labels: TES1; TES2
Literature for components:
- Ccl20: PMID 18052967, 18089854
References:
- Battaglia F et al. (2008) Hypoxia transcriptionally induces macrophage-inflammatory protein-3alpha/CCL-20 in primary human mononuclear phagocytes through nuclear factor (NF)-kappaB. J Leukoc Biol. PMID 18089854
- Lee JS et al. (2008) Expression and regulation of the CC-chemokine ligand 20 during human tuberculosis. Scand J Immunol. PMID 18052967
- Uemura N et al. (2006) TAK1 is a component of the Epstein-Barr virus LMP1 complex and is essential for activation of JNK but not of NF-kappaB. J Biol Chem. PMID 16446357
- Song YJ et al. (2006) IL-1 receptor-associated kinase 1 is critical for latent membrane protein 1-induced p65/RelA serine 536 phosphorylation and NF-kappaB activation. Proc Natl Acad Sci U S A. PMID 16477006